ZNHIT1
Type: protein
Organism: Homo sapiens
Identifier: O43257
Protein name: Zinc finger HIT domain-containing protein 1

Curated causal relations that act on it:
MAPK14 (Mitogen-activated protein kinase 14) up-regulates ZNHIT1 by phosphorylation at Thr103 (AEGPNYLtACAGPPS).
  Evidence (PMID 20473270; Homo sapiens): We show that the srcap subunit named znhit1 or p18(hamlet), which is a substrate of p38 mapk, is recruited to the myogenin promoter at the onset of muscle differentiation, in a p38 mapk-dependent manner. Furthermore, p18hamlet was phosphorylated during myoblast differentiation in a p38 mapk-dependent manner (dal testo pmc)
  Evidence (PMID 17380123; Homo sapiens): Our results indicate that p38 mapk plays an important role in the regulation of p18hamlet half?life. In particular, p38 mapk activation is required for the accumulation of p18hamlet induced by dna damage?inducing Agents such as uv. We also showed that several sites that are phosphorylated by p38? In vitro are also important for p18hamlet protein stability in cells. the high conservation of thr103 as a phosphorylation site in p18hamlet proteins from different species (figure 1a), together with the in vitro phosphorylation experiments, suggested that this residue could be an important target for p38 mapk